Curated chemical-gene interactions, Comparative Toxicogenomics Database
Organism: Homo sapiens

The compound binds to protein:
- SSTR2, SSTR5 (PMID 16047355)

The compound results in increased expression of mRNA:
- ABCB1 (PMID 16047355)

Compound: AN 238 (MeSH C110845)
